Model Exported from COBRA Toolbox (BioModels MODEL2408040004): D-Glutamine and D-glutamate metabolism
Organism: an unnamed organism
1 reaction and 1 gene.

- L-Glutamate => D-Glutamate in the cytoplasm. GLU2 (EC 5.1.1.3), encoded by COBRAProtein144.